Organism: Homo sapiens
Type: enzyme
EC: 2.7.11.22
Location: Nucleus; Cytoplasm
General function: Involved in protein kinase activity
Specific function: ATP + a protein = ADP + a phosphoprotein
Domains: Pkinase (PF00069)

Associated metabolites
Adenosine triphosphate; ADP

Gene Ontology
Function: protein kinase activity; adenyl nucleotide binding; adenyl ribonucleotide binding; atp binding; protein serine/threonine kinase activity; nucleoside binding; kinase activity; transferase activity, transferring phosphorus-containing groups; transferase activity; purine nucleoside binding; binding; catalytic activity
Process: protein amino acid phosphorylation; phosphate metabolic process; metabolic process; cellular metabolic process; phosphorus metabolic process; phosphorylation

References
PMID 15489334, PMID 12508121, PMID 17344846, PMID 1639063, PMID 9000130

Protein: Cyclin-dependent kinase-like 1 (gene CDKL1, UniProt Q00532, HMDBP01440, locus 14q21.3); also called Protein kinase p42 KKIALRE, Serine/threonine-protein kinase KKIALRE